Automatic matches of the figure's words to Homo sapiens gene names (unchecked): TGFBR3, IL23R, STAT3, CD40, IL2RA, CD86, CD28, IL4R, CD80, TGFBR1, TGFBR2, FOXP3, STAT4, TH, ICOS, BCL6, GATA3, IL21, STAT6, IL21R

Caption: T helper cell differentiation pathway of MAIT cells in comparison with conventional T cells. IPA analysis of DEGs of MAIT cells in comparison with conventional T cells showed a functionally activated MAIT cell signaling pathway in association with the role of the T helper cell differentiation pathway. The T helper cell differentiation pathway changed significantly in MAIT cells as the Th17 phenotype increased. Additionally, the RORγt transcription factor was greatly increased, and the IL23 receptor was also increased. The strong expression of Th17 lineage-related RORγt and related genes, such as IL-23R, was significantly upregulated in MAIT cells. These results strongly suggest that MAIT cells possess innate cell characteristics and Th17-associated adaptive T cell characteristics.
Paper: Differences in the molecular signatures of mucosal-associated invariant T cells and conventional T cells. Daeui Park, et al. Sci Rep. 2019;9:7094. PMC6506535, F6
Pathway figure: T helper cell differentiation pathway of MAIT cells in comparison with conventional T cells
